GalNAc-GlcA-GalNAc-GlcA-Gal-Gal-Xyl-Pr (cpd36666) in ModelSEED biochemistry

formula C48H74N3O38R2, charge -1; SMILES *[NH2+][C@@H](CO[C@@H]1OC[C@@H](O[C@@H]2O[C@H](CO)[C@H](O)[C@H](O[C@@H]3O[C@H](CO)[C@H](O)[C@H](O[C@@H]4O[C@H](C(=O)[O-])[C@@H](O[C@@H]5O[C@H](CO)[C@H](O)[C@H](O[C@@H]6O[C@H](C(=O)[O-])[C@@H](O[C@@H]7O[C@H](CO)[C@H](O)[C@H](O)[C@H]7NC(C)=O)[C@H](O)[C@H]6O)[C@H]5NC(C)=O)[C@H](O)[C@H]4O)[C@H]3O)[C@H]2O)[C@H](O)[C@H]1O)C(*)=O

Synonyms: N-acetyl-D-galactosaminyl-(1->4)-beta-D-glucuronosyl-(1->3)-beta-N-acetyl-D-galactosaminyl-(1->4)-beta-D-glucuronosyl-(1->3)-beta-D-galactosyl-(1->3)-beta-D-galactosyl-(1->4)-beta-D-xylosyl-[core protein]; a 3-O-[beta-D-GalNAc-(1->4)-beta-D-GlcA-(1->3)-beta-D-GalNAc-(1->4)-beta-D-GlcA-(1->3)-beta-D-Gal-(1->3)-beta-D-Gal-(1->4)-beta-D-Xyl]-L-seryl-[protein]

MetaCyc GalNAc-GlcA-GalNAc-GlcA-Gal-Gal-Xyl-Pr

Formed in:
- UDP-GalNAc + GlcA-GalNAc-GlcA-Gal-Gal-Xyl-Proteins <=> UDP + H+ + GalNAc-GlcA-GalNAc-GlcA-Gal-Gal-Xyl-Pr (rxn42167, EC 2.4.1.175)
Consumed in:
- GalNAc-GlcA-GalNAc-GlcA-Gal-Gal-Xyl-Pr <=> CHONDROITIN (rxn43090)